A biochemical reaction

Equation:
4-Guanidinobutanamide + H2O <=> 4-Guanidinobutanoate + Ammonia

Compounds:
- H2O (C00001, H2O)
- Ammonia (C00014, NH3)
- 4-Guanidinobutanoate (C01035, C5H11N3O2)
- 4-Guanidinobutanamide (C03078, C5H12N4O)

Substrate-product pairs:
- 4-Guanidinobutanoate / 4-Guanidinobutanamide (RC00010)

Pathways:
- Arginine and proline metabolism (map00330)
- Metabolic pathways (map01100)

The reaction described above: 4-guanidinobutanamide amidohydrolase
KEGG reaction R03180

Enzymes:
- amidase (EC 3.5.1.4)

Orthologs:
- amidase (amiE, K01426): budding yeast AMD2; Arabidopsis AMI1, AT4G34880

Cross-references:
- RHEA: 34378
